ASS1: pathway-derived functional interactions
Reactome functional interaction network. Organism: Homo sapiens.

ASS1 is acted on by [expression control] EP300.
ASS1 is functionally linked, without direction, to [same complex] NMRAL1.